Organism: Escherichia coli K-12 MG1655
EC: 3.1.-.-

Protein: Uncharacterized protein YbcO (ybcO, b0549, UniProt P68661)